Regulated entity: TRIM28
Type: protein
Organism: Homo sapiens
Identifier: Q13263
Protein name: Transcription intermediary factor 1-beta

Curated causal relations that act on it:
1. MAGEA3 (Melanoma-associated antigen 3) up-regulates the activity of TRIM28 by binding.
  Evidence (PMID 28394358; Homo sapiens, liver cancer cell): In this study, we demonstrated that the tripartite motif-containing protein 28 (TRIM28) binds directly to and promotes FBP1 for ubiquitination and degradation. MAGE-A3 and MAGE-C2, which are known to be overexpressed in HCC, can enhance TRIM28-dependent degradation of FBP1 by forming ubiquitin ligase complexes with TRIM28.
2. MAGEC2 (Melanoma-associated antigen C2) up-regulates the activity of TRIM28 by binding.
  Evidence (PMID 28394358; Homo sapiens, liver cancer cell): In this study, we demonstrated that the tripartite motif-containing protein 28 (TRIM28) binds directly to and promotes FBP1 for ubiquitination and degradation. MAGE-A3 and MAGE-C2, which are known to be overexpressed in HCC, can enhance TRIM28-dependent degradation of FBP1 by forming ubiquitin ligase complexes with TRIM28.
3. SMARCAD1 (SWI/SNF-related matrix-associated actin-dependent regulator of chromatin subfamily A containing DEAD/H box 1) up-regulates the activity of TRIM28 by binding.
  Evidence (PMID 21549307; Homo sapiens; 1): SMARCAD1 interacts with HDAC1 and KAP1 and is required for their binding to heterochromatin
4. PPP1CA (Serine/threonine-protein phosphatase PP1-alpha catalytic subunit) up-regulates the activity of TRIM28 by dephosphorylation at Ser824 (LPGAGLSsQELSGGP).
  Evidence (PMID 20424263; Homo sapiens): PP1α dephosphorylates KAP1 at Ser 824 .
5. CHEK1 (Serine/threonine-protein kinase Chk1) up-regulates the activity of TRIM28 by phosphorylation at Ser473 (SGVKRSRsGEGEVSG).
  Evidence (PMID 21851590; Homo sapiens): These data suggested that KAP1 Ser473 phosphorylation by Chk1 and Chk2 does not take place predominantly at sites of DNA damage, and are consistent with previous work indicating that, following their DNA-damage-localized phosphorylation and activation by ATR and ATM, Chk1 and Chk2 dissociate from chromatin to phosphorylate their substrates , ]. These results therefore indicated that both Chk1 and Chk2 can target KAP1 Ser473, and are in agreement with IR triggering both the ATM and Chk2 and ATR and Chk1 pathways .
6. PPP4C (Serine/threonine-protein phosphatase 4 catalytic subunit) down-regulates the activity of TRIM28 by dephosphorylation.
  Evidence (PMID 22732494; Homo sapiens): PP4 dephosphorylated pKAP1 in vitro.
7. CHEK2 (Serine/threonine-protein kinase Chk2) down-regulates the activity of TRIM28 by phosphorylation at Ser473 (SGVKRSRsGEGEVSG).
  Evidence (PMID 26158765; Homo sapiens): In particular, Chk2 phosphorylates KAP1 on Ser473 decreasing the interaction between KAP1 and HP1 proteins: this post translational modification promotes HP1β mobilization and the reorganization of chromatin structure favoring the repair of DNA breaks inside heterochromatin [ , ]. Of note, phosphorylation of S473 by Chk2 decreases the interaction between KAP1 and HP1 proteins and is necessary for HP1β mobilization, a key event for DNA repair in the heterochromatin [ - ].
8. PRKCD (Protein kinase C delta type) down-regulates TRIM28 by phosphorylation at Ser473 (SGVKRSRsGEGEVSG).
  Evidence (PMID 18590578; Homo sapiens): This work demonstrates that tif1beta is phosphorylated on ser473, the alteration of which is dynamically associated with cell cycle progression and functionally linked to transcriptional regulation. Phosphorylation of tif1beta/ser473 is mediated by the pkcdelta pathway and is closely linked to cell proliferation. Phosphorylation of tif1beta/ser473 coincides with the induction of cell cycle gene cyclin a2 at the s-phase. Promoter of cyclin a2 gene is occupied by tif1beta and such occupancy is inversely correlated with ser473 phosphorylation. Non-phosphorylated tif1beta/ser473 allowed greater tif1beta association with the regulatory regions and the consequent repression of these genes.
9. RIPK3 (Receptor-interacting serine/threonine-protein kinase 3) down-regulates the activity of TRIM28 by phosphorylation at Ser473 (SGVKRSRsGEGEVSG).
  Evidence (PMID 34419074; Homo sapiens): These results indicate that TRIM28 phosphorylation at S473 is RIPK3-dependent and suggest that RIPK1/RIPK3 activation induces TRIM28 phosphorylation at S473, which may play an important role in the regulation of transcriptional activity.
10. SRC (Proto-oncogene tyrosine-protein kinase Src) down-regulates the activity of TRIM28 by phosphorylation.
  Evidence (PMID 23645696; Homo sapiens): Among SFKs, Src strongly induces tyrosine phosphorylation of KAP1. Immunostaining and chromatin fractionation show that Src and Lyn decrease the association of KAP1 with heterochromatin in a kinase activity-dependent manner.